Reaction: N-acetylneuraminate + GA1 = D-Galactosyl-N-acetyl-D-galactosaminyl-(N-acetylneuraminyl)-D- galactosyl-D-glucosylceramide + H2O
Not balanced or not checked.
Compounds:
- N-acetylneuraminate (MNXM1106046; chebi:35418), C11H18NO9, charge -1, SMILES CC(=O)N[C@H]1[C@H]([C@H](O)[C@H](O)CO)OC(O)(C(=O)[O-])C[C@@H]1O
- GA1 (MNXM730795; sabiorkM:8414), C45H79N2O23*, charge 0, SMILES [*]C(=O)NC(COC1OC(CO)C(OC2OC(CO)C(OC3OC(CO)C(O)C(OC4OC(CO)C(O)C(O)C4O)C3NC(C)=O)C(O)C2O)C(O)C1O)C(O)C=CCCCCCCCCCCCCC
- D-Galactosyl-N-acetyl-D-galactosaminyl-(N-acetylneuraminyl)-D- galactosyl-D-glucosylceramide (MNXM727101; sabiorkM:7672), C56H96N3O31*, charge 0, SMILES [*]C(=O)NC(COC1OC(CO)C(OC2OC(CO)C(OC3OC(CO)C(O)C(OC4OC(CO)C(O)C(O)C4O)C3NC(C)=O)C(OC3(C(=O)O)CC(O)C(NC(C)=O)C(C(O)C(O)CO)O3)C2O)C(O)C1O)C(O)C=CCCCCCCCCCCCCC
- H2O (WATER; mnx:WATER), H2O, charge 0, SMILES [H]O[H]

The same reaction in each source database:
- SABIO-RK: H2O + D-Galactosyl-N-acetyl-D-galactosaminyl-(N-acetylneuraminyl)-D- galactosyl-D-glucosylceramide = N-Acetylneuraminate + GA1

Names: exo-alpha-sialidase
EC numbers: 3.2.1.18 (exo-alpha-sialidase)
Source identifiers: SABIO-RK 13643
MetaNetX MNXR128748
